Target: TRIM43B
Organism: Homo sapiens
Identifier: A6NCK2
Protein name: Tripartite motif-containing protein 43B

Regulation collected from pathway and interaction resources:
1. BIRC6+RPS27A complex activates TRIM43B [SIGNOR; PMID 34199813]
2. BIRC6+UBA52 complex activates TRIM43B [SIGNOR; PMID 34199813]
3. BIRC6+UBB complex activates TRIM43B [SIGNOR; PMID 34199813]
4. BIRC6+UBC complex activates TRIM43B [SIGNOR; PMID 34199813]
5. RPS27A+UBE2A complex activates TRIM43B [SIGNOR; PMID 34199813]
6. RPS27A+UBE2B complex activates TRIM43B [SIGNOR; PMID 34199813]
7. RPS27A+UBE2C complex activates TRIM43B [SIGNOR; PMID 34199813]
8. RPS27A+UBE2D1 complex activates TRIM43B [SIGNOR; PMID 34199813]
9. RPS27A+UBE2D2 complex activates TRIM43B [SIGNOR; PMID 34199813]
10. RPS27A+UBE2D3 complex activates TRIM43B [SIGNOR; PMID 34199813]
11. RPS27A+UBE2D4 complex activates TRIM43B [SIGNOR; PMID 34199813]
12. RPS27A+UBE2E1 complex activates TRIM43B [SIGNOR; PMID 34199813]
13. RPS27A+UBE2E2 complex activates TRIM43B [SIGNOR; PMID 34199813]
14. RPS27A+UBE2E3 complex activates TRIM43B [SIGNOR; PMID 34199813]
15. RPS27A+UBE2G1 complex activates TRIM43B [SIGNOR; PMID 34199813]
16. RPS27A+UBE2G2 complex activates TRIM43B [SIGNOR; PMID 34199813]
17. RPS27A+UBE2H complex activates TRIM43B [SIGNOR; PMID 34199813]
18. RPS27A+UBE2I complex activates TRIM43B [SIGNOR; PMID 34199813]
19. RPS27A+UBE2J1 complex activates TRIM43B [SIGNOR; PMID 34199813]
20. RPS27A+UBE2J2 complex activates TRIM43B [SIGNOR; PMID 34199813]
21. RPS27A+UBE2K complex activates TRIM43B [SIGNOR; PMID 34199813]
22. RPS27A+UBE2L3 complex activates TRIM43B [SIGNOR; PMID 34199813]
23. RPS27A+UBE2L5 complex activates TRIM43B [SIGNOR; PMID 34199813]
24. RPS27A+UBE2L6 complex activates TRIM43B [SIGNOR; PMID 34199813]
25. RPS27A+UBE2M complex activates TRIM43B [SIGNOR; PMID 34199813]
26. RPS27A+UBE2N complex activates TRIM43B [SIGNOR; PMID 34199813]
27. RPS27A+UBE2NL complex activates TRIM43B [SIGNOR; PMID 34199813]
28. RPS27A+UBE2Q1 complex activates TRIM43B [SIGNOR; PMID 34199813]
29. RPS27A+UBE2Q2 complex activates TRIM43B [SIGNOR; PMID 34199813]
30. RPS27A+UBE2R2 complex activates TRIM43B [SIGNOR; PMID 34199813]
31. RPS27A+UBE2S complex activates TRIM43B [SIGNOR; PMID 34199813]
32. RPS27A+UBE2T complex activates TRIM43B [SIGNOR; PMID 34199813]
33. RPS27A+UBE2U complex activates TRIM43B [SIGNOR; PMID 34199813]
34. RPS27A+UBE2V1 complex activates TRIM43B [SIGNOR; PMID 34199813]
35. RPS27A+UBE2V2 complex activates TRIM43B [SIGNOR; PMID 34199813]
36. RPS27A+UBE2W complex activates TRIM43B [SIGNOR; PMID 34199813]
37. RPS27A+UBE2Z complex activates TRIM43B [SIGNOR; PMID 34199813]
38. UBA52+UBE2A complex activates TRIM43B [SIGNOR; PMID 34199813]
39. UBA52+UBE2B complex activates TRIM43B [SIGNOR; PMID 34199813]
40. UBA52+UBE2C complex activates TRIM43B [SIGNOR; PMID 34199813]
41. UBA52+UBE2D1 complex activates TRIM43B [SIGNOR; PMID 34199813]
42. UBA52+UBE2D2 complex activates TRIM43B [SIGNOR; PMID 34199813]
43. UBA52+UBE2D3 complex activates TRIM43B [SIGNOR; PMID 34199813]
44. UBA52+UBE2D4 complex activates TRIM43B [SIGNOR; PMID 34199813]
45. UBA52+UBE2E1 complex activates TRIM43B [SIGNOR; PMID 34199813]
46. UBA52+UBE2E2 complex activates TRIM43B [SIGNOR; PMID 34199813]
47. UBA52+UBE2E3 complex activates TRIM43B [SIGNOR; PMID 34199813]
48. UBA52+UBE2G1 complex activates TRIM43B [SIGNOR; PMID 34199813]
49. UBA52+UBE2G2 complex activates TRIM43B [SIGNOR; PMID 34199813]
50. UBA52+UBE2H complex activates TRIM43B [SIGNOR; PMID 34199813]
51. UBA52+UBE2I complex activates TRIM43B [SIGNOR; PMID 34199813]
52. UBA52+UBE2J1 complex activates TRIM43B [SIGNOR; PMID 34199813]
53. UBA52+UBE2J2 complex activates TRIM43B [SIGNOR; PMID 34199813]
54. UBA52+UBE2K complex activates TRIM43B [SIGNOR; PMID 34199813]
55. UBA52+UBE2L3 complex activates TRIM43B [SIGNOR; PMID 34199813]
56. UBA52+UBE2L5 complex activates TRIM43B [SIGNOR; PMID 34199813]
57. UBA52+UBE2L6 complex activates TRIM43B [SIGNOR; PMID 34199813]
58. UBA52+UBE2M complex activates TRIM43B [SIGNOR; PMID 34199813]
59. UBA52+UBE2N complex activates TRIM43B [SIGNOR; PMID 34199813]
60. UBA52+UBE2NL complex activates TRIM43B [SIGNOR; PMID 34199813]
61. UBA52+UBE2Q1 complex activates TRIM43B [SIGNOR; PMID 34199813]
62. UBA52+UBE2Q2 complex activates TRIM43B [SIGNOR; PMID 34199813]
63. UBA52+UBE2R2 complex activates TRIM43B [SIGNOR; PMID 34199813]
64. UBA52+UBE2S complex activates TRIM43B [SIGNOR; PMID 34199813]
65. UBA52+UBE2T complex activates TRIM43B [SIGNOR; PMID 34199813]
66. UBA52+UBE2U complex activates TRIM43B [SIGNOR; PMID 34199813]
67. UBA52+UBE2V1 complex activates TRIM43B [SIGNOR; PMID 34199813]
68. UBA52+UBE2V2 complex activates TRIM43B [SIGNOR; PMID 34199813]
69. UBA52+UBE2W complex activates TRIM43B [SIGNOR; PMID 34199813]
70. UBA52+UBE2Z complex activates TRIM43B [SIGNOR; PMID 34199813]
71. UBB+UBE2A complex activates TRIM43B [SIGNOR; PMID 34199813]
72. UBB+UBE2B complex activates TRIM43B [SIGNOR; PMID 34199813]
73. UBB+UBE2C complex activates TRIM43B [SIGNOR; PMID 34199813]
74. UBB+UBE2D1 complex activates TRIM43B [SIGNOR; PMID 34199813]
75. UBB+UBE2D2 complex activates TRIM43B [SIGNOR; PMID 34199813]
76. UBB+UBE2D3 complex activates TRIM43B [SIGNOR; PMID 34199813]
77. UBB+UBE2D4 complex activates TRIM43B [SIGNOR; PMID 34199813]
78. UBB+UBE2E1 complex activates TRIM43B [SIGNOR; PMID 34199813]
79. UBB+UBE2E2 complex activates TRIM43B [SIGNOR; PMID 34199813]
80. UBB+UBE2E3 complex activates TRIM43B [SIGNOR; PMID 34199813]
81. UBB+UBE2G1 complex activates TRIM43B [SIGNOR; PMID 34199813]
82. UBB+UBE2G2 complex activates TRIM43B [SIGNOR; PMID 34199813]
83. UBB+UBE2H complex activates TRIM43B [SIGNOR; PMID 34199813]
84. UBB+UBE2I complex activates TRIM43B [SIGNOR; PMID 34199813]
85. UBB+UBE2J1 complex activates TRIM43B [SIGNOR; PMID 34199813]
86. UBB+UBE2J2 complex activates TRIM43B [SIGNOR; PMID 34199813]
87. UBB+UBE2K complex activates TRIM43B [SIGNOR; PMID 34199813]
88. UBB+UBE2L3 complex activates TRIM43B [SIGNOR; PMID 34199813]
89. UBB+UBE2L5 complex activates TRIM43B [SIGNOR; PMID 34199813]
90. UBB+UBE2L6 complex activates TRIM43B [SIGNOR; PMID 34199813]
91. UBB+UBE2M complex activates TRIM43B [SIGNOR; PMID 34199813]
92. UBB+UBE2N complex activates TRIM43B [SIGNOR; PMID 34199813]
93. UBB+UBE2NL complex activates TRIM43B [SIGNOR; PMID 34199813]
94. UBB+UBE2Q1 complex activates TRIM43B [SIGNOR; PMID 34199813]
95. UBB+UBE2Q2 complex activates TRIM43B [SIGNOR; PMID 34199813]
96. UBB+UBE2R2 complex activates TRIM43B [SIGNOR; PMID 34199813]
97. UBB+UBE2S complex activates TRIM43B [SIGNOR; PMID 34199813]
98. UBB+UBE2T complex activates TRIM43B [SIGNOR; PMID 34199813]
99. UBB+UBE2U complex activates TRIM43B [SIGNOR; PMID 34199813]
100. UBB+UBE2V1 complex activates TRIM43B [SIGNOR; PMID 34199813]
101. UBB+UBE2V2 complex activates TRIM43B [SIGNOR; PMID 34199813]
102. UBB+UBE2W complex activates TRIM43B [SIGNOR; PMID 34199813]
103. UBB+UBE2Z complex activates TRIM43B [SIGNOR; PMID 34199813]
104. UBC+UBE2A complex activates TRIM43B [SIGNOR; PMID 34199813]
105. UBC+UBE2B complex activates TRIM43B [SIGNOR; PMID 34199813]
106. UBC+UBE2C complex activates TRIM43B [SIGNOR; PMID 34199813]
107. UBC+UBE2D1 complex activates TRIM43B [SIGNOR; PMID 34199813]
108. UBC+UBE2D2 complex activates TRIM43B [SIGNOR; PMID 34199813]
109. UBC+UBE2D3 complex activates TRIM43B [SIGNOR; PMID 34199813]
110. UBC+UBE2D4 complex activates TRIM43B [SIGNOR; PMID 34199813]
111. UBC+UBE2E1 complex activates TRIM43B [SIGNOR; PMID 34199813]
112. UBC+UBE2E2 complex activates TRIM43B [SIGNOR; PMID 34199813]
113. UBC+UBE2E3 complex activates TRIM43B [SIGNOR; PMID 34199813]
114. UBC+UBE2G1 complex activates TRIM43B [SIGNOR; PMID 34199813]
115. UBC+UBE2G2 complex activates TRIM43B [SIGNOR; PMID 34199813]
116. UBC+UBE2H complex activates TRIM43B [SIGNOR; PMID 34199813]
117. UBC+UBE2I complex activates TRIM43B [SIGNOR; PMID 34199813]
118. UBC+UBE2J1 complex activates TRIM43B [SIGNOR; PMID 34199813]
119. UBC+UBE2J2 complex activates TRIM43B [SIGNOR; PMID 34199813]
120. UBC+UBE2K complex activates TRIM43B [SIGNOR; PMID 34199813]
121. UBC+UBE2L3 complex activates TRIM43B [SIGNOR; PMID 34199813]
122. UBC+UBE2L5 complex activates TRIM43B [SIGNOR; PMID 34199813]
123. UBC+UBE2L6 complex activates TRIM43B [SIGNOR; PMID 34199813]
124. UBC+UBE2M complex activates TRIM43B [SIGNOR; PMID 34199813]
125. UBC+UBE2N complex activates TRIM43B [SIGNOR; PMID 34199813]
126. UBC+UBE2NL complex activates TRIM43B [SIGNOR; PMID 34199813]
127. UBC+UBE2Q1 complex activates TRIM43B [SIGNOR; PMID 34199813]
128. UBC+UBE2Q2 complex activates TRIM43B [SIGNOR; PMID 34199813]
129. UBC+UBE2R2 complex activates TRIM43B [SIGNOR; PMID 34199813]
130. UBC+UBE2S complex activates TRIM43B [SIGNOR; PMID 34199813]
131. UBC+UBE2T complex activates TRIM43B [SIGNOR; PMID 34199813]
132. UBC+UBE2U complex activates TRIM43B [SIGNOR; PMID 34199813]
133. UBC+UBE2V1 complex activates TRIM43B [SIGNOR; PMID 34199813]
134. UBC+UBE2V2 complex activates TRIM43B [SIGNOR; PMID 34199813]
135. UBC+UBE2W complex activates TRIM43B [SIGNOR; PMID 34199813]
136. UBC+UBE2Z complex activates TRIM43B [SIGNOR; PMID 34199813]

Intercellular roles and location: intracellular